Pathway figure: Core Pathophysiological Network of PCOS
Paper: Mechanisms and clinical implications of oxidative stress-mediated endometrial receptivity impairment in polycystic ovary syndrome. Zijun Hou, et al. J Ovarian Res. 2026;19(NA). PMC13088673, F2

Caption: Core Pathophysiological Network of PCOS. This schematic diagram depicts the interconnected mechanisms underlying PCOS-associated endometrial dysfunction. Central neuroendocrine dysregulation drives ovarian dysfunction and hyperandrogenism (HA), which in turn promote a chronic inflammatory state characterized by elevated ROS, oxidative stress (OS), and cytokine imbalance (e.g., increased IL-6, dysregulated IL-10). This pro-inflammatory milieu, coupled with aberrant SHBG/GPX4 regulation, activates the ferroptosis pathway and establishes a vicious cycle with insulin resistance (IR). The convergence of these pathological processes ultimately leads to endometrial damage and implantation failure. Arrows indicate cascade effects and interactions among components
